Regulation of apoptosis by sphingolipids
Sphingolipids: Key Regulators of Apoptosis and Pivotal Players in Cancer Drug Resistance. Paola Giussani, et al. Int J Mol Sci. 2014 Mar;15(3):4356-4392. PMC3975402, Figure 3

Regulation of apoptosis by sphingolipids. (A) Cer directly binds and activates the lysosomal protease cathepsin D to enhance BID cleavage and induction of the mitochondrial pathway of apoptosis. Cer activates PP1 and PP2A to regulate the alternative splicing of apoptosis-promoting variants BCL-xS and Caspase-9 and inhibit the antiapoptotic effects of BCL-2, respectively. Kinase signaling. Cer directly activates PKC-ζ, which mediates the activation of JNK and inhibition of AKT to promote apoptosis. S1P suppresses Cer-mediated activation of JNK and activates pro-survival Akt/mTORC1, MAPK/ERK, and NF-κB signalling pathways through cell surface receptors; (B) Cer assembles channels in the outer membrane of mitochondria to promote the release of cytochrome c (cyt c) for caspase-9 activation. Cer promotes BAX activation and recruitment to the mitochondria through the PP2A-dependent dephosphorylation of BAX. Furthermore, mitochondrial Cer is metabolized to S1P which directly activates BAX.
